MNXR164287: reaction in the MetaNetX namespace

Reaction: UDP + H(+) + a beta-Gal-(1->3)-alpha-Gal-(1->2)-[alpha-(1->6)-oligomannan] = UDP-alpha-D-galactose + an alpha-Gal-(1->2)-[alpha-(1->6)-oligomannan]
Mass and charge balanced.
Compounds:
- UDP (MNXM1102128; chebi:58223), C9H11N2O12P2, charge -3, SMILES O=C1C=CN([C@@H]2O[C@H](COP(=O)([O-])OP(=O)([O-])[O-])[C@@H](O)[C@H]2O)C(=O)N1
- H(+) (MNXM1; mnx:PROTON), H, charge 1, SMILES [H+]
- a beta-Gal-(1->3)-alpha-Gal-(1->2)-[alpha-(1->6)-oligomannan] (MNXM744000; metacycM:Pombe-galactomannans), C42H70O36*2, charge 0, SMILES [*]OC[C@H]1O[C@H](OC[C@H]2OC(OC[C@H]3O[C@H](OC[C@H]4O[C@H](OC[C@H]5O[C@H](O[*])[C@@H](O)[C@@H](O)[C@@H]5O)[C@@H](O)[C@@H](O)[C@@H]4O)[C@@H](O[C@H]4O[C@H](CO)[C@H](O)[C@H](O[C@@H]5O[C@H](CO)[C@H](O)[C@H](O)[C@H]5O)[C@H]4O)[C@@H](O)[C@@H]3O)[C@@H](O)[C@@H](O)[C@@H]2O)[C@@H](O)[C@@H](O)[C@@H]1O
- UDP-alpha-D-galactose (MNXM1104754; chebi:66914), C15H22N2O17P2, charge -2, SMILES O=C1C=CN([C@@H]2O[C@H](COP(=O)([O-])OP(=O)([O-])O[C@H]3O[C@H](CO)[C@H](O)[C@H](O)[C@H]3O)[C@@H](O)[C@H]2O)C(=O)N1
- an alpha-Gal-(1->2)-[alpha-(1->6)-oligomannan] (MNXM743885; metacycM:Gal-1-2-alpha-1-6-oligomannan), C36H60O31*2, charge 0, SMILES [*]OC[C@H]1O[C@H](OC[C@H]2OC(OC[C@H]3O[C@H](OC[C@H]4O[C@H](OC[C@H]5O[C@H](O[*])[C@@H](O)[C@@H](O)[C@@H]5O)[C@@H](O)[C@@H](O)[C@@H]4O)[C@@H](O[C@H]4O[C@H](CO)[C@H](O)[C@H](O)[C@H]4O)[C@@H](O)[C@@H]3O)[C@@H](O)[C@@H](O)[C@@H]2O)[C@@H](O)[C@@H](O)[C@@H]1O
EC numbers: 2.4.1

The same reaction in each source database:
- MetaCyc RXN-19357: UDP-alpha-D-galactose + an alpha-Gal-(1->2)-[alpha-(1->6)-oligomannan] => UDP + a beta-Gal-(1->3)-alpha-Gal-(1->2)-[alpha-(1->6)-oligomannan] + H+
- ModelSEED rxn47846: UDP-D-galactopyranose + Gal-1-2-alpha-1-6-oligomannan = UDP + Pombe-galactomannans
